One subsystem of Corynebacterium tuberculostearicum strain DSM 44922 (BioModels MODEL2407310001), a genome-scale metabolic model of Corynebacterium tuberculostearicum: 12 reactions and 9 genes.
The model assigns no subsystems; reactions are grouped by the KEGG pathway of their KEGG reaction, so a group may be only a fragment of its pathway.

1. NAD diphosphatase, EC 3.6.1.22, 3.6.1.9
   H2O + NAD+ → AMP + 2 H+ + NMN  (cytosol)
   Genes: WP_179386403.1 or WP_179387533.1

2. Nicotinamide-nucleotide adenylyltransferase, EC 2.7.7.1, 2.7.7.18
   ATP + H+ + NMN → NAD+ + Diphosphate  (cytosol)
   Genes: WP_179386870.1

3. Nicotinamide-nucleotide amidase, EC 3.5.1.42
   H2O + NMN → Ammonium + Nicotinate D-ribonucleotide  (cytosol)
   Genes: WP_179386623.1

4. Nicotinate-nucleotide adenylyltransferase, EC 2.7.7.1, 2.7.7.18
   ATP + H+ + Nicotinate D-ribonucleotide ⇌ Deamino-NAD+ + Diphosphate  (cytosol)
   Genes: WP_179386870.1

5. Deamino-NAD+ nucleotidohydrolase, EC 3.6.1.22, 3.6.1.9
   Deamino-NAD+ + H2O → AMP + 2 H+ + Nicotinate D-ribonucleotide  (cytosol)
   Genes: WP_179387533.1

6. NAD synthase (nh3), EC 6.3.1.5, 6.3.5.1
   ATP + Deamino-NAD+ + Ammonium → AMP + H+ + NAD+ + Diphosphate  (cytosol)
   Genes: WP_179386932.1

7. Nicotinamide ribonucleotide phosphohydrolase, EC 3.1.3.5
   H2O + NMN → Phosphate + N Ribosylnicotinamide  (cytosol)
   Genes: WP_179386575.1

8. NAD kinase, EC 2.7.1.23
   ATP + NAD+ → ADP + H+ + NADP+  (cytosol)
   Genes: WP_005329485.1

9. NAD nucleosidase, EC 3.2.2.5, 3.2.2.6, 3.5.1.-
   H2O + NAD+ → ADPribose + H+ + Nicotinamide  (cytosol)

10. Nicotinamidase, EC 3.5.1.19
   H2O + Nicotinamide → Nicotinate + Ammonium  (cytosol)
   Genes: WP_179386739.1

11. Nucleotide phosphatase, EC 2.4.2.1
   H+ + Nicotinate + Alpha-D-Ribose 1-phosphate → Nicotinate D-ribonucleoside + Phosphate  (cytosol)

12. Nicotinic acid mononucleotide pyrophosphorylase, EC 6.3.4.21
   Nicotinate + 5-Phospho-alpha-D-ribose 1-diphosphate + ATP + H2O → Nicotinate D-ribonucleotide + Diphosphate + ADP + Phosphate  (cytosol)
   Genes: WP_179386922.1

Subsystem: Nicotinate and nicotinamide metabolism